# xanthine phosphoribosyltransferase
KEGG ortholog K03816
Symbol: xpt
EC: 2.4.2.22

[Reactions catalysed]
* GMP + Diphosphate <=> Guanine + 5-Phospho-alpha-D-ribose 1-diphosphate (R01229)
* Xanthosine 5'-phosphate + Diphosphate <=> Xanthine + 5-Phospho-alpha-D-ribose 1-diphosphate (R02142)

[Pathways]
* Purine metabolism (map00230)
* Metabolic pathways (map01100)
* Biosynthesis of secondary metabolites (map01110)
* Nucleotide metabolism (map01232)

[Functional classification]
* Enzymes > 2. Transferases > 2.4  Glycosyltransferases > 2.4.2  Pentosyltransferases > 2.4.2.22  xanthine phosphoribosyltransferase

[Genes in model organisms]
* Bacillus subtilis subsp. subtilis 168: xpt
* Pseudomonas aeruginosa PAO1: PA5298

[Cross-references]
* COG: COG0503
* GO: 0000310

[References]
* Christiansen LC et al. Xanthine metabolism in Bacillus subtilis: characterization of the xpt-pbuX operon and evidence for purine- and nitrogen-controlled expression of genes involved in xanthine salvage and catabolism. J Bacteriol 179:2540-50 (1997) PMID:9098051
